# (1S,2R)-naphthalene 1,2-oxide hydrolase
KEGG reaction R07014

Equation:
(1S,2R)-Naphthalene 1,2-oxide + H2O <=> 1,2-Dihydronaphthalene-1,2-diol

Compounds:
  H2O (C00001, H2O)
  1,2-Dihydronaphthalene-1,2-diol (C06205, C10H10O2)
  (1S,2R)-Naphthalene 1,2-oxide (C14787, C10H8O)

Substrate-product pairs:
  1,2-Dihydronaphthalene-1,2-diol / (1S,2R)-Naphthalene 1,2-oxide (RC01728)

Pathways:
  Metabolism of xenobiotics by cytochrome P450 (map00980)

Enzymes:
  and (EC 3.3.2.9)

Orthologs:
  microsomal epoxide hydrolase (EPHX1, K01253): human EPHX1
